a ganglioside Fuc-GM1 (d18:1(4E)) + UDP-alpha-D-galactose = a ganglioside Gal-(Fuc)-GM1 (d18:1(4E)) + UDP + H(+)
Rhea reaction RHEA:79987

Left side:
- a ganglioside Fuc-GM1 (d18:1(4E)) [α-L-Fuc-(1→2)-β-D-Gal-(1→3)-β-D-GalNAc-(1→4)-[α-Neu5Ac-(2→3)]-β-D-Gal-(1→4)-β-D-Glc-(1↔1')-Cer(1−)]: CHEBI:78607; formula C62H105N3O35R, charge -1; SMILES *C(=O)N[C@@H](CO[C@@H]1O[C@H](CO)[C@@H](O[C@@H]2O[C@H](CO)[C@H](O[C@@H]3O[C@H](CO)[C@H](O)[C@H](O[C@@H]4O[C@H](CO)[C@H](O)[C@H](O)[C@H]4O[C@@H]4O[C@@H](C)[C@@H](O)[C@@H](O)[C@@H]4O)[C@H]3NC(C)=O)[C@H](O[C@]3(C(=O)[O-])C[C@H](O)[C@@H](NC(C)=O)[C@H]([C@H](O)[C@H](O)CO)O3)[C@H]2O)[C@H](O)[C@H]1O)[C@H](O)/C=C/CCCCCCCCCCCCC
- UDP-alpha-D-galactose [UDP-α-D-galactose(2−)]: CHEBI:66914; formula C15H22N2O17P2, charge -2; SMILES O=c1ccn([C@@H]2O[C@H](COP(=O)([O-])OP(=O)([O-])O[C@H]3O[C@H](CO)[C@H](O)[C@H](O)[C@H]3O)[C@@H](O)[C@H]2O)c(=O)[nH]1
Right side:
- a ganglioside Gal-(Fuc)-GM1 (d18:1(4E)) [α-D-galactosyl-(1→3)-[α-L-fucosyl-(1→2)]-β-D-galactosyl-(1→3)-N-acetyl-β-D-galactosaminyl-(1→4)-[N-acetyl-α-neuraminosyl-(2→3)]-β-D-galactosyl-(1→4)-β-D-glucosyl-(1↔1')-ceramide(d18:1(4E))(1−)]: CHEBI:142291; formula C68H115N3O40R, charge -1; SMILES *C(=O)N[C@@H](CO[C@@H]1O[C@H](CO)[C@@H](O[C@@H]2O[C@H](CO)[C@H](O[C@@H]3O[C@H](CO)[C@H](O)[C@H](O[C@@H]4O[C@H](CO)[C@H](O)[C@H](O[C@H]5O[C@H](CO)[C@H](O)[C@H](O)[C@H]5O)[C@H]4O[C@@H]4O[C@@H](C)[C@@H](O)[C@@H](O)[C@@H]4O)[C@H]3NC(C)=O)[C@H](O[C@]3(C(=O)[O-])C[C@H](O)[C@@H](NC(C)=O)[C@H]([C@H](O)[C@H](O)CO)O3)[C@H]2O)[C@H](O)[C@H]1O)[C@H](O)/C=C/CCCCCCCCCCCCC
- UDP [UDP(3−)]: CHEBI:58223; formula C9H11N2O12P2, charge -3; SMILES O=c1ccn([C@@H]2O[C@H](COP(=O)([O-])OP(=O)([O-])[O-])[C@@H](O)[C@H]2O)c(=O)[nH]1
- H(+) [hydron]: CHEBI:15378; formula H, charge 1; SMILES [H+]
Reaction SMILES (left to right): *C(=O)N[C@@H](CO[C@@H]1O[C@H](CO)[C@@H](O[C@@H]2O[C@H](CO)[C@H](O[C@@H]3O[C@H](CO)[C@H](O)[C@H](O[C@@H]4O[C@H](CO)[C@H](O)[C@H](O)[C@H]4O[C@@H]4O[C@@H](C)[C@@H](O)[C@@H](O)[C@@H]4O)[C@H]3NC(C)=O)[C@H](O[C@]3(C(=O)[O-])C[C@H](O)[C@@H](NC(C)=O)[C@]([H])([C@H](O)[C@H](O)CO)O3)[C@H]2O)[C@H](O)[C@H]1O)[C@H](O)/C=C/CCCCCCCCCCCCC.O=C1C=CN([C@@H]2O[C@H](COP(=O)([O-])OP(=O)([O-])O[C@H]3O[C@H](CO)[C@H](O)[C@H](O)[C@H]3O)[C@@H](O)[C@H]2O)C(=O)N1>>*C(=O)N[C@@H](CO[C@@H]1O[C@H](CO)[C@@H](O[C@@H]2O[C@H](CO)[C@H](O[C@@H]3O[C@H](CO)[C@H](O)[C@H](O[C@@H]4O[C@H](CO)[C@H](O)[C@H](O[C@H]5O[C@H](CO)[C@H](O)[C@H](O)[C@H]5O)[C@H]4O[C@@H]4O[C@@H](C)[C@@H](O)[C@@H](O)[C@@H]4O)[C@H]3NC(C)=O)[C@H](O[C@]3(C(=O)[O-])C[C@H](O)[C@@H](NC(C)=O)[C@]([H])([C@H](O)[C@H](O)CO)O3)[C@H]2O)[C@H](O)[C@H]1O)[C@H](O)/C=C/CCCCCCCCCCCCC.O=C1C=CN([C@@H]2O[C@H](COP(=O)([O-])OP(=O)([O-])[O-])[C@@H](O)[C@H]2O)C(=O)N1.[H+]
Status: preliminary, chemically balanced.
Comment: RHEA:79987 is a RHEA:79215 and given the predominant sphingoid base in human is sphingosine (d18:1(4E)), we infer this reaction is feasible
Specific form of: a ganglioside Fuc-GM1 + UDP-alpha-D-galactose = a ganglioside Fuc(Gal)-GM1 + UDP + H(+) (RHEA:79215)
